Pathway figure: Working model for the recruitment of TRIM21 to promote the ubiquitination and degradation of IKKB by the ASFV MGF300-2R protein
Paper: The MGF300-2R Protein of African Swine Fever Virus Promotes IKKβ Ubiquitination by Recruiting the E3 Ubiquitin Ligase TRIM21. Zhanhao Lu, et al. Viruses. 2024 Jun;16(6). PMC11209375, F5
Text mining of the figure suggests these Homo sapiens genes: IKBKG, TRIM21, CHUK, IKBKB, CD40, ARHGEF7, ASCC1, H3P40, RELA, SYT1, GORASP1, WNK1, NFKBIA, IL1A, IL1B, TNF, TOLLIP

Caption: A working model for the recruitment of TRIM21 to promote the ubiquitination and degradation of IKKβ by the ASFV MGF300-2R protein. The ASFV MGF300-2R protein recruits the E3 ubiquitin ligase TRIM21 to ubiquitinate IKKβ, and IKKβ is subsequently recognized and degraded via the selective autophagic pathway, which subverts the NF-κB signaling pathway [6]
